MNXR170039: tRNA-dihydrouridine(20a/20b) synthase [NAD(P)(+)]

Reaction: uridine(20a) in tRNA + NADPH = 5,6-dihydrouridine(20a) in tRNA + NADP(+)
Not balanced or not checked.
EC numbers: 1.3.1.90 (tRNA-dihydrouridine(20a/20b) synthase [NAD(P)(+)])

The same reaction in each source database:
- Rhea 53344: 5,6-dihydrouridine(20a) in tRNA + NADP(+) = uridine(20a) in tRNA + NADPH + H(+)
